C1c-C1c:C5a+*-*+C6a:C1b+N1a-C1b+N1a
KEGG reaction class RC02849 (atom-type changes at the reaction centre, the different atoms and the matched atoms)

[Substrate-product pairs]
L-Serine / 3-Dehydrosphinganine

[Reactions]
Palmitoyl-CoA + L-Serine <=> 3-Dehydrosphinganine + CoA + CO2 (R01281)

[Pathways]
Sphingolipid metabolism (rn00600)
Metabolic pathways (rn01100)

[Orthologs]
serine palmitoyltransferase [EC:2.3.1.50] (K00654)
